Research progress on the therapeutic effects of effective components of traditional Chinese medicine in the treatment of gastric cancer precursors through modulation of multiple signaling pathways
Research progress on the therapeutic effects of effective components of traditional Chinese medicine in the treatment of gastric cancer precursors through modulation of multiple signaling pathways. Lichao Han, et al. Front Oncol. 2025;15(NA). PMC12127168, F8

The interaction of key factors upstream and downstream in the Nrf2 signaling pathway

Automatic matches of the figure's words to Homo sapiens gene names (unchecked): KEAP1, MAF, NQO1
